TRIM33 (tripartite motif containing 33)
Signalling relations curated in SPIKE. Organism: Homo sapiens.

Upstream: ATM regulates (effect not stated) TRIM33 by phosphorylation. Shelly
Interacts with: SMAD2 (IP) [PMID 19135894]; SMAD4 (IP) [PMID 19135894]